Organism: Dictyostelium discoideum (Social amoeba)

Member: Phosphatidylethanolamine N-methyltransferase A, gene pemtA, UniProt Q54SD5, EC 2.1.1.17, 2.1.1.71
  a 1,2-diacyl-sn-glycero-3-phospho-N-methylethanolamine + S-adenosyl-L-methionine = a 1,2-diacyl-sn-glycero-3-phospho-N,N-dimethylethanolamine + S-adenosyl-L-homocysteine + H(+) [RHEA:32735]
  a 1,2-diacyl-sn-glycero-3-phospho-N,N-dimethylethanolamine + S-adenosyl-L-methionine = a 1,2-diacyl-sn-glycero-3-phosphocholine + S-adenosyl-L-homocysteine + H(+) [RHEA:32739]
  a 1,2-diacyl-sn-glycero-3-phosphoethanolamine + S-adenosyl-L-methionine = a 1,2-diacyl-sn-glycero-3-phospho-N-methylethanolamine + S-adenosyl-L-homocysteine + H(+) [RHEA:11164]
  Location: Endoplasmic reticulum membrane; Multi-pass membrane protein. Mitochondrion membrane; Multi-pass membrane protein
  Function: Catalyzes the three sequential steps of the methylation pathway of phosphatidylcholine biosynthesis, the SAM-dependent methylation of phosphatidylethanolamine (PE) to phosphatidylmonomethylethanolamine (PMME), PMME to phosphatidyldimethylethanolamine (PDME), and PDME to phosphatidylcholine (PC).
  Evidence for the pathway: by sequence model
Member: Phosphatidylethanolamine N-methyltransferase B, gene pemtB, UniProt Q54H80, EC 2.1.1.17, 2.1.1.71
  a 1,2-diacyl-sn-glycero-3-phospho-N-methylethanolamine + S-adenosyl-L-methionine = a 1,2-diacyl-sn-glycero-3-phospho-N,N-dimethylethanolamine + S-adenosyl-L-homocysteine + H(+) [RHEA:32735]
  a 1,2-diacyl-sn-glycero-3-phospho-N,N-dimethylethanolamine + S-adenosyl-L-methionine = a 1,2-diacyl-sn-glycero-3-phosphocholine + S-adenosyl-L-homocysteine + H(+) [RHEA:32739]
  a 1,2-diacyl-sn-glycero-3-phosphoethanolamine + S-adenosyl-L-methionine = a 1,2-diacyl-sn-glycero-3-phospho-N-methylethanolamine + S-adenosyl-L-homocysteine + H(+) [RHEA:11164]
  Location: Endoplasmic reticulum membrane; Multi-pass membrane protein. Mitochondrion membrane; Multi-pass membrane protein
  Evidence for the pathway: by sequence model

Pathway: phosphatidylcholine biosynthesis (phospholipid metabolism) in Dictyostelium discoideum (Social amoeba).
